Organism: Crotalus durissus terrificus
Assembly: Heterotetramer

Components:
- calcium(2+) (CHEBI:29108), 1 copy
- Phospholipase A2 homolog crotoxin acid subunit CA, UniProt P08878-PRO_0000022854, 1 copy
- Phospholipase A2 homolog crotoxin acid subunit CA, UniProt P08878-PRO_0000022856, 1 copy
- Phospholipase A2 homolog crotoxin acid subunit CA, UniProt P08878-PRO_0000022858, 1 copy
- Phospholipase A2 crotoxin basic subunit CBb, UniProt P0CG56, 1 copy

EC: 3.1.1.4
Rhea reactions: RHEA:15801
Evidence: physical interaction evidence used in manual assertion (ECO:0000353); wwpdb:3R0L
References: PMID 20109480, PMID 21787789, PMID 8513799

Complex: Crotoxin complex, aCA1/2/4-bCA2/3/4-CBb variant
Complex Portal accession: CPX-2751

Class I, beta-neurotoxin, composed of an acidic, non-toxic and non-enzymatic subunit (CA), and a basic, weakly toxic, phospholipase A2 protein (CB). The neurotoxin causes paralysis by both pre- and postsynaptic blocking of acetylcholine signalling. The CA subunit increases the lethal potency of the uncomplexed CB subunit by enabling the toxin to reach the specific protein crotoxin receptor at the neuromuscular junction.

Properties: Class I complex variants, composed of CBb, CBc, CBd with any of the CA isoforms, contain very stable complexes (half-life 10-20 min, Kd = 4.5 nM) of high toxicity and low PLA2 activity. The noncovalent complex is stabilized by numerous hydrophobic contacts, seven intermolecular polar contacts and a chloride binding site. Both the alpha- and beta-chain of CA2 contribute to the buried surface interface with the CB subunit.

Gene Ontology: extracellular region (GO:0005576); phospholipase A2 activity (GO:0004623); toxin activity (GO:0090729)